vitamin D3 biosynthesis

Source: MetaCyc pathway diagram

Identifier: PWY-6076

Processes:
1. UV light + 7-dehydrocholesterol => pre-vitamin D3
2. heat + pre-vitamin D3 => vitamin D3
3. a reduced [NADPH-hemoprotein reductase] + O2 + vitamin D3 => calcidiol + H2O + an oxidized [NADPH-hemoprotein reductase]
   catalysed by: CYP2R1 [endoplasmic reticulum membrane]
4. 2 a reduced adrenodoxin + O2 + 2 H+ + calcidiol => H2O + 2 an oxidized adrenodoxin + calcitriol
   catalysed by: P450C1 [mitochondrial membrane part] (inhibited by metyrapone [mitochondrial membrane part], CO [mitochondrial membrane part])
